Possible Homo sapiens genes, matched automatically to the figure's text: IRS1, MTOR, RICTOR, TSC2, RHEB, ATG13

Caption: Resveratrol inhibits the mTOR signaling pathway in the repair of SCI. (1) Resveratrol can inhibit the PI3K and Akt and mTOR pathway so as to regulate protein synthesis, autophagy, and apoptosis. (2) mTORC1 can interact with IKK to connect with NF-κB. (3) Resveratrol activates AMPK phosphorylation. mTOR, as a downstream signaling pathway of AMPK, can be inhibited by AMPK.
Paper: Beneficial Effects of Resveratrol-Mediated Inhibition of the mTOR Pathway in Spinal Cord Injury. Jingying Zhou, et al. Neural Plast. 2018;2018:7513748. PMC5892236, Figure 1
Pathway figure: Resveratrol inhibits the mTOR signaling pathway in the repair of SCI
